MNXR133563: pyranose oxidase

Reaction: 2-Dehydro-D-allose (MNXM165891) + H2O2 (MNXM732620) = D-allose (MNXM732104) + O2 (MNXM735438)
Not balanced or not checked.
Compounds:
- 2-Dehydro-D-allose (MNXM165891; sabiorkM:22995)
- H2O2 (MNXM732620; chebi:16240), H2O2, charge 0, SMILES [H]OO[H]
- D-allose (MNXM732104; chebi:40822), C6H12O6, charge 0, SMILES O=C[C@H](O)[C@H](O)[C@H](O)[C@H](O)CO
- O2 (MNXM735438; chebi:15379), O2, charge 0, SMILES O=O
EC numbers: 1.1.3.10 (pyranose oxidase)

The same reaction in each source database:
- SABIO-RK 7939: O2 + D-Allose = H2O2 + 2-Dehydro-D-allose
